Curated chemical-gene interactions, Comparative Toxicogenomics Database (part 1 of 2)
Organism: Homo sapiens

The compound results in increased expression of mRNA:
- A2ML1, AADAC, AASS, AATF, LMTK1, ABAT, ABCA13, ABCA5, ABCA9, ABCC9, ABHD11, ABHD5, ABI1, ABL1, ABL2, ABLIM3, ABR, ABTB2, ACAN, ACAP1, ACAP3, ACBD6, ACHE, ACIN1, ACO1, ACOT9, ACP2, ACRBP, ACSBG1, ACTG2, ACTMAP, ACTN2, ACTR5, ACVR1, ADAD2, ADAM17, ADAM32, ADAMTS16, ADAMTS3, ADAMTS6, ADAMTSL1, ADARB1, ADCY10, ADCY4, ADGRG1, ADGRG3, ADHFE1, ADIRF, ADM, ADNP2, ADORA2A, ADPRM, ADPRS, ADRA2C, ADTRP, AEBP1, AEBP2, AEN, AFF3, AFF4, AFG1L, AFG2B, AFTPH, AGAP11, AGAP6, AGAP9, AGBL4, AGO2, AHR, AHRR, AHSA2P, AJUBA, AKAP10, AKAP12, AKAP4, AKAP8L, AKIRIN1, AKIRIN2, AKNAD1, AKR1B15, AKR1D1, AKR1E2, AKT1S1, AKT3, ALDH1A3, ALKBH1, ALLC, ALOX12B, ALOX15, ALOX5AP, ALOXE3, ALPG, AMBRA1, AMHR2, AMN, AMN1, AMOTL2, AMPD3, ANAPC10, ANGPT2, ANGPT4, ANGPTL4, ANKHD1, ANKLE2, ANKRA2, ANKRD1, ANKRD10, ANKRD13A, ANKRD13C, ANKRD13C-DT, ANKRD18A, ANKRD18B, ANKRD24, ANKRD33, ANKRD33B, ANKRD37, ANKRD53, ANKS1B, ANKZF1, ANO1, ANO3, ANO9, ANXA3, ANXA5, AOC2, AOX1, AP1B1, AP1M2, AP3B2, AP5S1, AP5Z1, APBA3, APBB1, APBB3, APLF, APOBEC3B, APOBR, APOLD1, APPBP2, AQP9, ARAF, ARAP2, ARC, AREG, ARF4, ARF6, ARFGAP2, ARFIP2, ARFRP1, ARG2 (PMID 31054353)
- ARGLU1, ARHGAP10, ARHGAP15, ARHGAP23, ARHGAP24, ARHGAP39, ARHGAP40, ARHGAP42, ARHGAP9, ARHGEF40, ARID3B, ARID4B, ARID5A, ARID5B, ARIH1, ARIH2OS, ARL13A, ARL13B, ARL14, ARL14EP, ARL14EPL, ARL16, ARL4A, ARL4D, ARL5B, ARL8B, ARMC5, ARMCX1, ARMCX3, ARMCX4, ARMCX5, ARMCX5-GPRASP2, ARRDC2, ARRDC4, ARVCF, ASAP3, ASB1, ASCC2, ASPHD1, ASPRV1, ASPSCR1, ASXL1, ATAD1, ATAD2B, ATF1, ATF3, ATF4, ATF5, ATF6, ATF7IP2, ATG101, ATG14, ATG16L1, ATG2A, ATG4A, ATG4B, ATG4D, ATG7, ATG9B, ATN1, ATOH7, ATOSA, ATOSB, ATP12A, ATP13A1, ATP1B2, ATP4A, ATP6V0A1, ATP6V0B, ATP6V1D, ATP6V1F, ATP8B3, ATXN1, ATXN1-AS1, ATXN1L, ATXN2, ATXN2L, ATXN7, ATXN7L1, ATXN7L2, AUP1, AVL9, AXL, AZIN1, B3GNT5, B4GALT3, BACH2, BAG1, BAG6, BAHCC1, BAIAP2, BAIAP2L1, BAIAP2L2, BAK1, BAMBI, BANP, BARHL1, BARX2, BATF, BAZ1A, BAZ2A, BBC3, BBS12, BCAR1, BCAS2, BCL10, BCL2A1, BCL2L12, BCL2L13, BCL3, BCL6, BCL7B, BCL9L, BCOR, BDKRB1, BDKRB2, BDP1, BEND5, BEST1, BEST3, BEST4, BEX2, BEX4, BFAR, BHLHE40, BHLHE41, BICD1, BIK, BIN3, BIRC2, BIRC3, BLTP3B, BLZF1, BMAL1, BMF, BMI1, BMP2, BMP2K, BMPER, BNIP1, BNIP5, BOD1, BORA, BORCS6, BPIFC, BRAF, BRAP, BRD1, BRD2, BRD4 (PMID 31054353)
- BRD9, BRF2, BRINP2, BRPF1, BRPF3, BRSK1, BSDC1, BSN, BTBD10, BTBD17, BTBD19, BTG1, BTG2, BTG3, BTG4, BTN2A1, BTN2A2, BUD13, BUD31, BYSL, C10orf55, C10orf88, C10orf95, C11orf68, C11orf71, C11orf86, C11orf91, C11orf96, ZC3H11D, C12orf60, C16orf46, HDIP1, C19orf18, C19orf25, C19orf47, C19orf48P, C19orf73, C1orf162, C1orf226, C1orf50, C1orf52, C1orf54, C1orf74, C1QL2, C1QTNF1, C1QTNF9B, C21orf91, C2CD4A, C2CD4B, C2orf42, TSLIG2, C2orf78, FAM194C, C3orf38, C3orf52, C5orf46, C6orf141, C6orf58, C6orf62, C7orf57, C8G, C8orf33, C9orf85, CA13, CA2, CA4, CA8, CAAP1, CAB39, CACNA1E, CALB1, CAMK1G, CAMSAP2, CARD6, CARD9, CARS2, CASC3, CASP7, CASR, CASZ1, CATSPERG, CAVIN4, CBARP, CBFA2T3, CBLL1, CBLN3, CC2D1B, CCBE1, CCDC121, CCDC13, CCDC137, CCDC142, CCDC144NL, CCDC148, CCDC157, CCDC174, CCDC181, CCDC22, CCDC50, CCDC59, CCDC60, CCDC71, CCDC71L, CCDC81, CCDC85A, CCDC86, CCDC9, CCDC92B, CCDC97, CCL17, CCL2, CCL20, CCL22, CCL4, CCL4L1, CCL5, CCM2L, CCN1, CCN2, CCNB1IP1, CCNH, CCNL1, CCNT2, CCR10, CCR4, CCSER2, CCT6B, CD163, CD163L1, CD177, CD1D, CD1E, CD22, CD274, CD2BP2, CD300A, CD300LB, CD34, CD40, CD55, CD59, CD69, CD70, CD82, CD83, CD86, CDC14A, CDC20B, CDC37, CDC37L1 (PMID 31054353)
- CDC42EP1, CDC42EP2, CDC73, CDCA4, CDCA8, CDH13, CDH15, CDH18, CDH22, CDH3, CDH8, CDHR2, CDIP1, CDK11A, CDK17, CDK20, CDK3, CDK5RAP1, CDK7, CDKL5, CDKN1A, CDKN2AIP, CEACAM19, CEACAM20, CEBPB, CEBPD, CELF6, CELSR3, CENATAC, CEND1, CENPL, CENPT, CEP112, CEP135, CEP72, CEP83, CEP95, CEPT1, CES2, CFAP119, CFAP161, CFAP184, CFAP20, CFAP251, CFAP46, CFAP53, CFAP57, CFAP69, CFAP70, CFAP77, CFAP91, CFB, CFLAR, CGAS, CGB1, CGB5, CGB7, CGNL1, CGRRF1, CH507-42P11.6, CHD2, CHFR, CHGA, CHIC2, CHIT1, CHKB, CHMP2B, CHMP4A, CHMP4B, CHMP4C, CHODL, CHRM1, CHRM4, CHRNA10, CHRNA6, CHRNB2, CHST2, CHTF8, CHTOP, CIAO3, CIAPIN1, CIART, CIC, CIRBP, CIRSR, CITED1, CITED2, CITED4, CKM, CKS2, CLASRP, CLBA1, CLCF1, CLCN3, CLCN4, CLCN6, CLDN1, CLDN15, CLDN16, CLDN6, CLEC2B, CLEC2D, CLEC4A, CLEC4E, CLEC4M, CLIC6, CLIP2, CLIP4, CLK1, CLK3, CLK4, CLLU1-AS1, CLSTN2, CLTB, CLVS2, CNKSR1, CNKSR3, CNN1, CNOT10, CNOT3, CNOT4, CNPPD1, CNST, CNTROB, COG1, COL11A2, COL12A1, COL15A1, COL17A1, COL22A1, COL5A3, COL6A2, COL7A1, COLEC11, COLGALT2, COLQ, COMMD5, COMP, COPS3, COPS5, COQ10B, COQ2, COQ5, COQ6, COQ8B, COQ9, CORO1C, COTL1, COX19, COXFA4L3 (PMID 31054353)
- CPA2, CPA4, CPAMD8, CPEB1, CPEB2, CPEB4, CPED1, CPLX3, CPNE9, CPT1B, CPXM2, CPZ, CR1L, CRABP2, CRADD, CRAMP1, CRB3, CRBN, CRCP, CREB1, CREB3, CREB3L1, CREB5, CREBBP, CREBRF, CREM, CRISPLD2, CRTAC1, CRTC2, CRY1, CRY2, CRYM, CSDC2, CSF1, CSF1R, CSF2, CSF2RB, CSF3, CSGALNACT1, CSGALNACT2, CSNK1A1, CSNK1D, CSRNP1, CSRP1, CTNNA1, CTNNAL1, CTSE, CTTNBP2NL, CTU1, CWC22, CWC25, CWF19L2, CX3CL1, CXCL1, CXCL10, CXCL11, CXCL2, CXCL3, CXCL8, CXCR2, CXCR3, CXCR4, CXCR5, CXorf58, CYB5R4, CYFIP1, CYLD, CYP1A1, CYP1A2, CYP1B1, CYP27B1, CYP2C9, CYP2E1, CYP3A5, CYP4B1, CYP4F2, CYP7A1, CYP7B1, CYRIA, CYSRT1, CYTH1, CYTH2, CYTH4, DAAM1, DACT1, DACT2, DACT3, DAGLB, DAPK3, DAPP1, DAW1, DAXX, DBF4B, DBP, DCAF10, DCAF15, DCAF5, DCAF8, DCDC2C, DCLK1, DCLK3, DCP1A, DCUN1D3, DDA1, DDB2, DDIT3, DDX10, DDX11, DDX19B, INTS6L, DDX27, DDX28, DDX39A, DDX3Y, DDX47, DDX50, DDX55, DDX56, DEDD, DEDD2, DEFB4B, DELE1, DELEC1, DENND3, DENND4A, DENND4B, DENND5A, DESI1, DGKE, DGKI, DGUOK, DHRS12, DHRS2, DHRS7B, DHRS9, DHX30, DHX34, DHX35, DHX37, DIABLO, DIO2, DIRAS1, DIS3L2, DISP3, DLG5, DLGAP3, DLL4, DLX2, DMBT1, DMGDH (PMID 31054353)
- DMRT1, DMRTA1, DMTF1, DMWD, DNAAF1, DNAAF8, DNAH1, DNAH11, DNAH12, DNAH14, DNAH17, DNAH3, DNAH6, DNAI1, DNAI2, DNAI4, DNAJB2, DNAJB4, DNAJB5, DNAJC1, DNAJC12, DNAJC17, DNAJC25, DNAJC27, DNAJC5B, DNAJC6, DNAL4, DND1, DNER, DNHD1, DNMBP, DNTTIP1, DNTTIP2, DOCK4, DOHH, DOK7, DOT1L, DPF1, DPF2, DPF3, DPH1, DPY19L1P2, DR1, DRAM1, DRAP1, DRC2, DRC3, DRC4, DRD2, DRG1, DRG2, DSE, DTNA, DTX3, DUS3L, DUSP1, DUSP10, DUSP11, DUSP12, DUSP14, DUSP15, DUSP5, DUSP6, DUSP8, DUXB, DVL2, DYNC1LI1, DYNLL1, DYNLT4, DYRK1A, DYRK3, DYSF, DZIP3, EAF1, EAPP, EBF1, EBI3, EBLN1, ECD, ECSIT, EDA2R, EDC3, EDN2, EEA1, EEF1A2, EEF1B2, EEF2, EEPD1, EFEMP2, EFL1, EFNA1, EFNB1, EFNB2, EGFL6, EGFR, EGLN2, EGR1, EGR2, EGR3, EGR4, EHD1, EHD4, EID2, EIF1, EIF1B, EIF2AK3, EIF2B2, EIF2B4, EIF2B5, EIF2S1, EIF3C, EIF3CL, EIF3D, EIF3G, EIF3J, EIF4A2, EIF5, EIF6, ELAVL2, ELF1, ELF4, ELFN1, ELK1, ELL, ELL2, ELOVL7, EMC6, EMC7, EMC8, EMC9, EMD, EME2, EMG1, EML2, EMP3, ENDOV, ENGASE, ENO3, ENPP6, ENSA, ENTREP1, EOLA2, EOMES, EP300, EPB41L2, EPC1, EPC2, EPHA2, EPHA5, EPPK1 (PMID 31054353)
- EPS15L1, ERC2, ERCC1, EREG, ERF, ERLN, ERN1, ERRFI1, ERVW-1, ESF1, ESPN, ESRRB, ESS2, ETFA, ETFRF1, ETNK1, ETS1, ETS2, ETV3, ETV7, EVC, EVC2, EVX1, EWSR1, EXOC3, EXOC3L2, EXPH5, EXT1, EZH1, EZR, F3, FA2H, FADS6, FAM110A, FAM110B, FAM131A, FAM133B, FAM13B, FAM149B1, FAM151B, FAM157A, FAM161B, FAM167A, FAM174A, TOGARAM1, FAM181B, FAM186B, FAM193A, FAM193B, ZBED8L, ZBED11, FAM209B, FAM219A, FAM221A, FAM222A, FAM241A, FAM24B, TENT5B, TENT5C, FAM50A, FAM53C, SINHCAF, RIPOR3, FAM76B, SACK1B, SACK1D, SACK1G, CIAO2B, FANK1, FARSA, FBL, FBLN2, FBP2, FBRS, FBXL12, FBXL15, FBXL5, FBXL6, FBXO10, FBXO28, FBXO33, FBXO38, FBXO48, FBXO8, FBXW10, FBXW4, FBXW5, FBXW7, FBXW9, FCAR, FCMR, FDCSP, FDX2, FEM1A, FER, FERMT2, FERRY3, FEZ1, FFAR1, FGD4, FGF12, FGF13, FGF14, FGF18, FGF2, FGF20, FGFR1, FGR, FHAD1, FHIP1B, FHL2, FHL3, FIGN, FILIP1L, FIZ1, FJX1, FKBP15, FKBP6, FKBPL, FKRP, FLCN, FMNL1, FMNL3, FNBP4, FNIP1, FNIP2, FNTA, FOS, FOSB, FOSL1, FOSL2, FOXA3, FOXC2, FOXD1, FOXD3, FOXH1, FOXI3, FOXL1, FOXO1, FOXO3, FOXP1, FOXP3, FREY1, FRG2B, FRG2C, FRMD1, FRMD4A, FRMD4B, FRMD5, FRMD6 (PMID 31054353)
- FRMD7, FRMPD2, FRS2, FSD1L, FST, FSTL3, FTCD, FXR2, FYB1, FZD9, FZR1, G2E3, GAB2, GAB3, GABARAPL1, GABPB1, GABPB2, GAD1, GADD45A, GADD45B, GADD45G, GAK, GALE, GALK2, GALR2, GARIN1B, GARIN5B, GAS2L3, GAS7, GATA3, GATA6, GBF1, GBP1, GBP2, GBP5, GBX1, GCAT, GCC1, GCFC2, GCH1, GDAP1, GDAP1L1, GDF15, GDI1, GDNF, GDNF-AS1, GEM, GET4, GFER, GFRA1, GFRA2, GGA3, GGN, GGT1, GGT2P, GGT7, GIN1, GIPC3, GIPR, GJC1, GK, GKN1, GLI1, GLI3, GLIPR1, GLIS3, GLRX2, GLRX3, GLS2, NOP53, GLYCTK, GMEB1, GMEB2, GMFG, GMIP, GNA14, GNA15, GNG4, GNL2, GNPDA1, GOLGA2, GOLGA7B, GOLT1A, GORAB, GORASP1, GOSR1, GOSR2, GPATCH1, GPATCH2, GPATCH2L, GPATCH3, GPATCH4, GPATCH8, GPBP1, GPC5, GPKOW, GPN2, GPNMB, GPR108, GPR137, GPR142, GPR156, GPR158, GPR176, GPR3, GPR34, GPR37L1, GPR50, GPR87, GPHRA, GPRASP2, GPRC5C, GPS2, GPSM1, GRHL1, GRIA4, GRIK2, GRIK4, GRIK5, GRIN2A, GRIN2C, GRINA, GRIP1, GRIPAP1, GRK4, GRPR, GRWD1, GSS, GTF2F1, GTF2F2, GTF2H1, GTF2IRD2, GTF3C4, GTPBP1, GTPBP2, GTPBP4, GULP1, H1-1, H1-2, H1-3, H1-4, H1-5, H1-6, H1-0, H2AC13, H2AC14, H2AC17, H2AC18, H2AC20, H2AC21 (PMID 31054353)
- H2AC25, H2AC4, H2AJ, H2BC11, H2BC12, H2BC14, H2BC15, H2BC18, H2BC21, H2BC26, H2BC3, H2BC4, H2BC8, H3C1, H3C10, H3C12, H3C13, H3C15, H3C2, H3C3, H3C4, H3C8, H3-3B, H3-5, H4C11, H4C12, H4C15, H4C16, H4C3, H4C4, H4C5, H4C8, HAL, HAND1, HAP1, HARBI1, HAS2, HAS3, HAVCR2, HBEGF, HBP1, HCAR2, HCAR3, HCCS, HCFC2, HCK, HCN4, HCST, HDAC5, HDAC9, HDGF, HDX, HEATR4, HECTD2, HECW2, HELB, HELQ, HEMK2, HES1, HES4, HES7, HEY2, HGS, HIC1, HIF3A, H2AC6, H2BC17, H3C14, H4C14, HIVEP1, HIVEP2, HIVEP3, HKDC1, HLA-A, HLA-B, HLA-E, HLX, HMCN2, HMGA1, HMGCL, HMGCS1, HMGXB3, HNRNPC, HNRNPH3, HOMER1, HOMER3, HOOK2, HORMAD2, HOXC10, HPCAL4, HPS1, HPS5, HPX, HRAS, HRH1, HRK, HROB, HS3ST3A1, HS3ST3B1, HSD17B14, HSF1, HSF2, HSF2BP, HSPA13, HSPB8, HSPBAP1, HTR7, HUS1, HYCC2, HYDIN, HYI, HYLS1, IBA57, ICAM1, ICAM4, ICAM5, ICOSLG, IDH3G, IDO2, IER2, IER3, IER5, IFI16, IFNAR2, IFNG, IFNGR2, IFNL1, IFRD1, IFT43, IFT57, IGF2BP1, IGF2BP2, IGFL1, IGFN1, IGHMBP2, IGSF22, IKBKB, IKBKE, IKBKG, IKZF3, IKZF5, IL10RA, IL11, IL12A, IL12B, IL15, IL15RA, IL1A, IL1B, IL33R (PMID 31054353)
- IL1RN, IL20, IL20RB, IL23A, IL24, IL2RG, IL31RA, IL32, IL34, IL36B, IL36G, IL36RN, IL3RA, IL4I1, IL4R, IL6, IL6R, IL6ST, IL7R, ILDR1, ILK, ILKAP, ILRUN, IMMP1L, IMP4, INAFM1, INAFM2, ING1, ING3, INHBA, INO80, INO80C, INPP1, INSC, INSL4, INSM2, INTS12, INTS5, INTS6, INTS7, INTU, IP6K1, IP6K2, IP6K3, IPMK, IPPK, IQCC, IQCN, IRAK2, IRF1, IRF2BP1, IRF3, IRF4, IRF5, IRF7, IRF8, IRGM, IRX3, IRX4, IRX5, ISG20, ISL2, IST1, ITCH, ITFG2, ITGA5, ITGA7, ITGAM, ITGAX, ITPA, ITPKC, ITSN1, ITSN2, IVL, JAG1, JAM2, JMJD1C, JMJD6, JOSD1, JPH1, JPH4, JPT2, JUN, JUNB, JUND, KANSL1L, KANSL2, KANSL3, KAT5, KATNA1, KBTBD12, KBTBD13, KBTBD2, KBTBD8, KCMF1, KCNF1, KCNH8, KCNJ12, KCNJ18, KCNMB1, KCNMB3, KCNN1, KCNN3, KCNQ1, KCNQ3, KCNT2, KCP, KCTD11, KCTD13, KCTD5, KCTD9, KDM2A, KDM3A, KDM4B, KDM4C, KDM5A, KDM5B, KDM5C, KDM5D, KDM6A, KDM6B, KDM7A, KDR, KHDC4, KHDRBS3, KHNYN, KIAA0513, KIAA0753, KIAA1217, KIAA1586, KIAA1614, KIAA1755, KIF18A, KIF24, KIF2C, KIF5A, KIFC3, KIRREL1, KIRREL2, KLF10, KLF11, KLF15, KLF2, KLF4, KLF5, KLF6, KLF7, KLHDC7B, KLHL21, KLHL26 (PMID 31054353)
- KLHL30, KLHL4, KLK4, KLRC2, KLRC3, KMO, KMT2A, KMT2B, KPNA5, KRABD4, KRCC1, KREMEN2, KRT10, KRT10-AS1, KRT17, KRT34, KRT6A, KRT6B, KRT7, KRT75, KRT78, KRT80, KRTAP4-4, KRTCAP3, KYAT3, KYNU, L3MBTL4, LACC1, LAD1, LAMA1, LAMA2, LAMB3, LAMC2, LAMP3, LAMP5, LAMTOR3, LANCL2, LARP1B, LAT, LAT2, LATS2, LBX2, LCAT, LCE1B, LCE3A, LCE3D, LCMT2, LCP1, LCP2, LDLR, LEKR1, LENG8, LEPR, LETM2, LGALS3, LGALS9C, LGALSL, LGSN, LHFPL5, LHFPL6, LHX4, LIF, LIG4, LILRA4, LIMA1, LIME1, LIMK2, LIMS2, LIN28A, LIN37, LIN7B, LINC00452, LINC01619, LINC02901, LINS1, LIPH, LIPJ, LMBR1L, LMCD1, LMNA, LMNTD1, LMO7, LNX2, LONRF3, LOXHD1, LOXL3, LOXL4, LPA, LPXN, LRATD1, LRCH2, LRCH3, LRCH4, LRGUK, LRIF1, LRMDA, LRP1, LRP5L, LRRC15, LRRC17, LRRC32, LRRC37A2, LRRC37B, LRRC41, LRRC46, LRRC59, LRRC70, LRRC8E, LRRIQ4, LRRN4, LRSAM1, LSAMP, LSM1, LSMEM1, LSP1, LSR, LTO1, LUC7L, LUM, LURAP1L, LVRN, LY6K, LYPD1, LYPD5, LYRM1, LYRM2, LYSET, LYST, LZTS3, MACROD2, MAD2L1BP, MAF, MAFA, MAFF, MAFG, MAFK, MAGEA11, MAGEA12, MAGEA3, MAGEA6, MAGEB17, MAGIX, MAK, MAMDC4, MAML2, MAMLD1, MAP10, MAP1LC3A, MAP1LC3B, MAP1LC3B2 (PMID 31054353)
- MAP1S, MAP2K3, MAP3K10, MAP3K13, MAP3K14, MAP3K2-DT, MAP3K7CL, MAP3K8, MAP3K9, MAP4K5, MAP7D1, MAPK6, MAPK8IP1, MAPK8IP2, MAPK8IP3, MAPRE3, MARCHF10, MARCHF3, MARCHF4, MARCHF7, MARK1, MARK2, MARK3, MAST2, MATCAP1, MATCAP2, MATK, MAU2, MB21D2, MBD1, MBD6, MBIP, MBLAC1, MBNL2, MCAM, MCCC1, MCF2L2, MCL1, MCPH1, MCTP1, MDC1, MDM4, MDP1, MEAF6, MECR, MED10, MED12, MED13, MED14OS, MED15, MED17, MED19, MED20, MED26, MED27, MED30, MED8, MEF2D, MEFV, MEIOB, MEP1A, MEPCE, METRNL, METTL1, METTL22, METTL23, METTL25B, METTL2A, MEX3C, MFAP1, MFSD12, MFSD2B, OGA, MGP, MIA, MICA, MICAL3, MICALL2, MICB, MICU3, MIDEAS, MIER1, MIER2, MIOS, MIP, MIS12, MISP, MITD1, MITF, MRTFA, MKLN1, MMADHC, MMP10, MMP12, MMP19, MMP25, MMP9, MMRN2, MNAT1, MOAP1, MOB2, MOK, MORC3, MOSPD1, MPDZ, MPP3, MPV17, MPZL3, MR1, MRGPRE, MRGPRX3, MRM1, MRM3, MROH1, MRPL10, MRPL22, MRPL32, MRPL33, MRPL46, MRPL47, MRPL49, MRPL54, MRPL58, MRPS10, MRPS18A, MRPS24, MRPS30, MRPS31, MRRF, MSANTD3, MSANTD4, MSC, MST1, MSX1, MSX2, MTARC2, MTCL3, MTG1, MTG2, MTHFR, MTHFS, MTMR11, MTMR14, MTMR3, MTMR9, MTO1, MTRF1L, MUC12, MUC13, MUC19 (PMID 31054353)
- MUC4, MUC5AC, MUS81, MVK, MXD1, MYBL1, MYBPC2, MYBPC3, MYEF2, MYEOV, MYH15, MYH6, MYH9, MYL4, MYL5, MYLK3, MYNN, MYO16, MYO1B, MYO5B, MYO7A, MYOF, MYOZ2, MYPN, MYSM1, N4BP3, NAALAD2, NAALADL1, NAB1, NABP1, NAIF1, NAP1L2, NAP1L5, NAPB, NAT16, NAT9, NATD1, NAV2, NAV3, NAXD, NBPF10, NBPF11, NBPF14, NBPF19, NBPF8, NBR1, NCAN, NCAPH2, NCCRP1, NCF1, NCK1, NCKAP1L, NCOA4, NCOA7, NSMCE3, NDRG4, NDUFAF5, NDUFS1, NECAB1, NECAP1, NECAP2, NECTIN4, NEDD4, NEDD4L, NEDD9, NEK10, NEK8, NELFA, NEURL1, NEURL2, NEURL3, NEURL4, NEUROD2, NEUROG2, NEUROG3, NEXN, NFAM1, NFATC1, NFATC2, NFATC4, NFE2L2, NFIL3, NFKB1, NFKB2, NFKBIA, NFKBIB, NFKBID, NFKBIE, NFKBIL1, NFKBIZ, NFX1, NFYB, NFYC, NGDN, NGF, NGFR, NGRN, NHLRC2, NHS, NHSL1, NIBAN1, NIFK, NINJ1, NIPAL1, NIPAL4, NIPBL, NISCH, NIT1, NKAIN1, NKAPD1, NKD2, NKPD1, NKX2-4, NKX2-5, NKX2-8, NKX3-1, NLGN3, NLRC5, NLRP1, NLRP11, NLRP12, NLRP13, NLRP4, NMD3, NNMT, NOC3L, NOC4L, NOCT, NOD2, NOG, NOL12, NOL6, NOS1, NOS1AP, NOS2, NOS3, NOSIP, NOTCH2, NOTCH2NLB, NOXA1, NOXO1, NPAS1, NPC1, NPFFR2, NPHS1, NPIPA9, NPIPB6, NPIPB8, NPIPB9, NPPB (PMID 31054353)
- NPTX1, NR0B1, NR1D1, NR1D2, NR1H2, NR2E1, NR3C1, NR3C2, NR4A1, NR4A3, NRG1, NRL, NRROS, NRXN2, NSFL1C, NSMCE2, NSRP1, NSUN4, NSUN5, NSUN6, NT5C, NT5C3A, NT5DC4, NTMT1, NTN1, NTN4, NTNG2, NUAK1, NUAK2, NUBP1, NUDT17, NUFIP1, NUP58, NUP98, NUTM2F, NVL, NWD2, NXF3, NXT1, OASL, OAZ3, OC90, ODAD4, ODC1, ODR4, OFD1, OGFRL1, OLFM2, OLIG2, OLR1, OPTN, OR2B6, OSBP2, OSBPL7, OSCP1, OSER1, OSGIN1, OSGIN2, OTOF, OTOP2, OTUB1, OTUD5, OTUD7B, OVGP1, OVOL3, OXTR, P3H2, P4HA3, PABIR3, PABPC1L, PABPN1L, PADI1, PAEP, PAF1, PAG1, PAK1, PAK1IP1, PAK6, PALLD, PAMR1, PAN2, PANK2, PAPLN, PAQR3, PARD6B, PARP16, PARP6, PARP8, PASD1, PATL1, PATL2, PAWR, PAX5, PBDC1, PBX2, PBX4, PC, PCDH8, PCDHB6, PCGF1, PCID2, PCNX2, PCP4L1, PCSK1, PCSK2, PCSK5, PCSK7, PDCD7, PDE10A, PDE12, PDE1B, PDE2A, PDE4B, PDE4C, PDGFB, PDGFRA, PDGFRB, PDLIM3, PDLIM7, PDRG1, PDYN, PEA15, PEAR1, PEF1, PER1, PERM1, PEX16, PFDN2, PFDN4, PFKFB4, PFKP, PGBD5, PGCKA1, PGF, PGLYRP2, PGPEP1L, PGS1, PHC2, PHC3, PHF1, PHF21A, PHF21B, PHF23, PHF24, PHF8, PHKG1, PHKG2, PHLDA1, PHLDA3, PHLDB1 (PMID 31054353)
- PHLDB2, PHLDB3, PHYKPL, PI3, PI4K2A, PI4KB, PIBF1, PICALM, PICK1, PID1, PIDD1, PIEZO1, PIF1, PIGA, PIGO, PIK3CD, PIK3CG, PIK3IP1, PIK3R5, PILRA, PILRB, PIM1, PIM3, PINLYP, PIP4P1, PIP5K1A, PISD, PITPNB, PIWIL2, PKD1L1, PKD1L2, PKD1P6-NPIPP1, PKIB, PKNOX2, PKP3, PLA2G2D, PLA2G4C, PLA2G4D, PLA2G6, PLAA, PLAAT2, PLAG1, PLAGL1, PLAU, PLB1, PLCB4, PLCD4, PLD6, PLEC, PLEKHA4, PLEKHF2, PLEKHG2, PLEKHG3, PLEKHG4, PLEKHJ1, PLEKHM1, PLEKHM2, PLEKHN1, PLEKHO1, PLEKHO2, PLIN2, PLIN3, PLK2, PLK3, PLXNB2, PMAIP1, PNKP, PNO1, PNPLA2, PNPLA8, PNRC1, PNRC2, POC5, POFUT2, POGZ, POLB, POLD4, POLDIP3, POLK, POLL, POLM, POLR1H, POLR3C, POLR3D, POMZP3, PON1, POPDC2, POU2F2, POU2F3, PPAN, PLPP3, PPARG, PPCDC, PPEF1, PPFIA3, PPFIBP2, PPIE, PPIF, PPIL4, PPM1B, PPM1D, PPM1K, PPME1, PPP1R11, PPP1R13L, PPP1R14C, PPP1R15A, PPP1R15B, PPP1R1C, PPP1R2, PPP1R21, PPP1R37, PPP1R3C, PPP1R3F, PPP2CA, PPP2CB, PPP2R2A, PPP2R2D, PPP2R3C, PPP2R5B, PPP3CC, PPP4R1, PPP4R4, PPRC1, PPTC7, PQBP1, PRDM11, PRDM4, PRDM8, PRELID3A, PRH1, PRICKLE2, PRICKLE3, PRKAA2, PRKAB1, PRKCG, PRKG1, PRKRIP1, PRMT1, PRMT5, PRMT9, PROSER2, PROX1, PRPF3, PRPF38A, PRPF38B, PRPF39, PRPF40B, PRPF6, PRR14 (PMID 31054353)
- PRR22, PRRC2A, PRRX1, PRSS27, PRSS36, PRSS8, PSCA, PSD, PSG3, PSG4, PSG8, PSG9, PSMC3IP, PSMC6, PSMD3, PSMD4, PSMD8, PSMD9, PSPC1, PSTK, PSTPIP2, PTAFR, PTBP2, PTCH2, PTCHD4, PTGER4, PTGES3L, PTGFR, PTGS1, PTGS2, PTHLH, PTK6, PTP4A1, PTPN1, PTPN14, PTPN21, PTPN5, PTPRH, PTPRK, PTPRN, PTPRN2, PTPRO, PTPRR, PTS, PTX3, PUF60, PUS1, PUS10, PVR, PVRIG, PXDC1, PYY, QKI, QTRT1, R3HDM4, RAB13, RAB17, RAB21, RAB24, RAB30, RAB32, RAB38, RAB39B, RAB3GAP2, RAB3IP, RAB5A, RAB9A, RABGEF1, RABGGTB, RAD52, RAD9B, RAE1, RAET1L, RAF1, RAI2, RALGAPA1, RANBP10, RANGAP1, RAPGEF1, RARA, RASAL2, RASD1, RASEF, RASGEF1B, RASGRF1, RASGRF2, RASGRP1, RASGRP3, RASL10A, RASSF1, RASSF6, RASSF9, RB1CC1, RBBP8NL, RBKS, RBM10, RBM22, RBM23, RBM24, RBM28, RBM33, RBM34, RBM39, RBM4, RBM42, RBM48, RBM5, RBM7, RBMS3, RBP3, RBPMS, RC3H2, RCAN1, RCBTB2, RCE1, RCHY1, RCOR3, RCSD1, RDH8, RECQL5, REL, RELA, RELB, RELL2, RELN, RELT, RENBP, REPIN1, REV1, REXO1, REXO4, REXO5, RFC2, RFFL, RFPL4A, RFPL4AL1, RFPL4B, RFTN1, RFTN2, RFX1, RFX2, RFX3, RGP1, RGPD5, RGPD6, RGS16, RGS17, RGS20, RGS4, RGS6 (PMID 31054353)
- RGS7, RGS9, RHAG, RHBDD3, RHBDF1, RHCG, RHOB, RHOC, RHOD, RHOU, RIC3, RIC8B, RIGI, RIMKLB, RIN1, RING1, RIOK2, RIOK3, RIPK2, RIT1, RLF, RLIG1, RMC1, RMND5A, RMP24, RMP64, RNASE7, RNASEK, RND1, RND3, RNF10, RNF103, RNF103-CHMP3, RNF111, RNF114, RNF115, RNF121, RNF123, RNF138, RNF144B, RNF169, RNF181, RNF19B, RNF207, RNF214, RNF223, RNF25, RNF34, RNF39, RNF40, RNF6, RNF7, RNPC3, ROBO3, ROBO4, ROPN1L, RORA, ROS1, RP9, RPA4, RPAIN, RPAP2, RPF2, RPL3L, RPP38, RPRD1B, RPRM, RPS6KB2, RRAD, RRAGC, RRAS2, RRN3, RRP1, RRP12, RRP8, RRP9, RSAD2, RSBN1, RSPRY1, RSRC2, RSRP1, RTCB, RTL1, RTL6, RUBCN, RUNDC3A, RUNX1, RUNX2, RUSC2, RUSF1, RXRB, RYBP, RYR3, S100A14, S100A2, S100A3, S100A6, S100A8, S1PR2, SAMD12, SAMD4A, SAMD4B, SAP30BP, SARNP, SART1, SART3, SAT1, SAT2, SAV1, SBDS, SBK2, SBK3, SBNO2, SCAF1, SCAF8, SCAND1, SCARF1, SCFD1, SCG2, SCG3, SCMH1, SCN3B, SCNN1G, SCO1, SCRT1, SCRT2, SCTR, SCX, SCYL1, SCYL2, SDC4, SDCBP, SDCBP2, SDE2, SDR16C5, SDR39U1, SDR42E1, SDR9C7, SDSL, SEC14L5, SEC23B, SEC24A, SEC31B, SEC61A2, SECTM1, SELE, SELENOK, SELENOM, SELPLG, SEMA4A (PMID 31054353)
- SEMA5A, SEMA7A, SENP1, SENP7, SERINC4, SERPINA10, SERPINA11, SERPINA12, SERPINA2, SERPINA3, SERPINA9, SERPINB2, SERPINB7, SERPINB8, SERPINB9, SERPINE1, SERTAD1, SERTAD2, SERTAD3, SESN2, SETD4, SETD5, SETDB1, SETDB2, SETX, SEZ6, SF3A1, SF3A2, SF3B3, SF3B4, SFPQ, SFR1, SFTPA2, SGTA, SH2D3A, SH2D3C, SH2D4B, SH2D5, SH2D7, SH3GL2, SH3RF1, SH3RF2, SHANK1, SHB, SHBG, SHC2, SHISA7, SIAH1, SIGLEC9, SIK3, SIM2, SIN3B, SIPA1L2, SIRPB2, SIRT1, SIRT2, SIRT4, SIRT6, SIRT7, SIX4, SIX5, SKOR2, SLA, SLAIN2, SLAMF7, SLC12A4, SLC12A7, SLC16A9, SLC19A2, SLC22A1, SLC22A2, SLC22A4, SLC25A25, SLC25A45, SLC26A6, SLC28A3, SLC2A1, SLC2A10, SLC2A6, SLC30A2, SLC30A7, SLC31A2, SLC35F1, SLC35F2, SLC35F3, SLC35G2, SLC35H1, SLC37A1, SLC39A1, SLC3A2, SLC41A2, SLC43A3, SLC4A1AP, SLC4A2, SLC52A3, SLC5A10, SLC5A4, SLC5A5, SLC66A1, SLC6A12, SLC6A13, SLC6A18, SLC6A19, SLC6A5, SLC6A7, SLC7A6OS, SLC8A2, SLC9A5, SLC9A8, SLC9A9, SLCO1B1, SLCO1B7, SLCO5A1, SLIT1, SLIT2, SLMAP, SLU7, SMAD1, SMAD3, SMAP2, SMARCA4, SMCO2, SMCO3, SMDT1, SMG5, SMG9, SMIM29, SMNDC1, SMOX, SMPD1, SMPD2, SMPD3, SMPX, SMS, SMTN, SMTNL2, SMURF1, SMURF2, SNAI2, SNAP25, SNAP91, SNAPC1, SNAPC4, SNHG32, SNIP1, SNRNP27, SNRNP70, SNW1, SNX11, SNX16 (PMID 31054353)
- SNX8, SNX9, SOCS1, SOCS2, SOCS3, SOD2, SOHLH1, SORBS1, SOWAHB, SOX15, SOX17, SOX30, SP140L, SP2, SPAG1, SPAG7, SPAG9, SPANXN5, SPATA12, SPATA25, SPATA2L, SPATA32, SPATS2, SPDYE18, SPHK1, SPIN2B, SPINK6, SPIRE1, SPMAP2, SPMIP9, SPNS2, SPOCD1, SPOCK1, SPON1, SPOP, SPRED1, SPRED3, SPRR1A, SPRY2, SPRY4, SPTBN1, SPTBN5, SQSTM1, SRA1, SRD5A2, SREK1, SRF, SRFBP1, SRP68, SRPX2, SRRM2, SRRM5, SRRT, SRSF11, SRSF3, SRSF4, SRSF6, SRSF7, SSBP2, SSTR2, SSUH2, ST18, ST20, ST3GAL3, ST7L, STAB2, STAMBP, STAMBPL1, STAP2, STARD10, STARD13, STAT5A, STAT5B, STC1, STC2, STK10, STK11IP, STK16, STK17A, STK17B, STK38L, STK40, STMN4, STOML1, STRA6, STRIP1, STRN3, STRN4, STX11, STX18, STX1A, STX3, STX4, STX5, STXBP2, STXBP6, STYK1, STYXL1, SUGP1, SUPT20H, SUPT3H, SUPT5H, SUPT6H, SUPT7L, SUPV3L1, SURF1, SV2B, SYDE2, SYF2, SYN1, SYNE1, SYNE3, SYNE4, SYNGAP1, SYNGR3, SYNJ1, SYNPO, SYNPO2L, SYP, SYPL2, SYS1, SYT14, SYT5, SYT9, SYTL5, TAB2, TAC1, TACO1, TAF13, TAF1A, TAF1C, TAF1D, TAF4B, TAF7, TAFA2, TAFA3, TAGLN2, TAMALIN, TANC2, TANK, TAOK2, TAPBPL, TAPT1, TBC1D10A, TBC1D12, TBC1D17, TBC1D22B, TBC1D25, TBC1D3D, TBC1D3E (PMID 31054353)
- TBC1D3G, TBC1D3L, TBC1D9, TBCC, TBL2, TBP, TBX15, TBX2, TBX21, TBX3, TCEA3, TCEAL1, TCEAL3, TCEAL9, TCEANC, TCF12, TCF24, TCF25, TCHH, TCIM, TDRD9, TEC, TEF, TEN1, TENM2, TEPSIN, TERF2IP, TES, TESC, TESK2, TET2, TET3, TEX10, TEX14, TEX22, TFE3, TFF1, TGDS, TGFB3, TGIF2, TGM5, THAP1, THAP2, THAP3, THAP9, THG1L, THNSL2, THOP1, THUMPD2, TIAM2, TICAM1, TIFA, TIGD1, TIGD6, TIMD4, TIMM17B, TIMM23B, TIMM44, TIMP3, TINF2, TIPARP, TIPRL, TJAP1, TKTL1, MEAK7, TLE4, TLK2, TLL1, TLR7, TM4SF19, TMBIM1, TMC8, TMED1, TMEM132A, TMEM132B, TMEM132D, TMEM132E, TMEM156, TMEM18, TMEM184A, TMEM190, TMEM198, TMEM200B, TMEM200C, TMEM205, TMEM208, TMEM216, TMEM217, TMEM222, TMEM225B, TMEM229B, TMEM234, TMEM236, TMEM265, CLTRN, TMEM39A, TMEM40, TMEM52B, PIP4P2, TMEM79, TMEM86A, TMEM88, TMIE, TMPRSS11F, TMPRSS9, TMUB2, TNC, TNFAIP2, TNFAIP3, TNFAIP6, TNFRSF10A, TNFRSF10B, TNFRSF12A, TNFRSF1B, TNFRSF4, TNFRSF6B, TNFRSF9, TNFSF18, TNFSF8, TNIK, TNIP1, TNIP2, TNIP3, TNKS, CNOT12, TNPO2, TOE1, TOLLIP, TOM1, TOM1L2, TOMM34, TOP1, TOP3A, TOP3B, TOX, TOX3, TOX4, TP53BP1, TP53BP2, TP53INP2, TP53RK, TPK1, TPO, TPRA1, TPRG1, TPSG1, TRA2A, TRA2B, TRAF1, TRAF2 (PMID 31054353)
- TRAF3, TRAF4, TRAFD1, TRANK1, TRAPPC14, TRAPPC6B, TRIM16, TRIM29, TRIM31, TRIM36, TRIM39, TRIM41, TRIM47, TRIM55, TRIM67, TRIM8, TRIML1, TRIML2, TRIO, TRIP10, TRIP4, TRIP6, TRIT1, TRMO, TRMT1, TRMT10B, TRMT11, TRMT13, TRMT44, TRMT61A, TRMU, TRNP1, TROAP, TRPC1, TRPC4AP, TRPM2, TRPM3, TRPS1, TRPV2, TSC22D1, TSC22D2, TSG101, TSHZ2, TSLP, TSPAN11, TSPAN19, TSPAN2, TSPAN31, TSPAN5, TSPAN9, TSPYL2, TSPYL4, TSSC4, TSSK6, TSTD2, TTBK1, TTBK2, TTC21A, TTC29, TTC31, TTC4, TTC9B, TUBA3E, TUBA4A, TUBB2A, TUBB2B, TUBG2, TUFT1, TUT1, TVP23C, TWIST1, TXNIP, TXNL1, TXNL4B, TYMP, TYW1B, TYW5, U2AF1L4, UAP1L1, UBALD1, UBALD2, UBAP1, UBAP2L, UBASH3A, UBB, UBC, UBE2B, UBE2D1, UBE2D3, UBE2E1, UBE2E2, UBE2J2, UBE2M, UBE2S, UBE2W, UBE2Z, UBN1, UBR4, UBR5, UBXN1, UBXN11, UBXN7, UCN, UCN2, UGCG, UHRF2, UIMC1, ULBP2, UMODL1, UNC13A, UNC13D, UNC5B, UNK, UPF3B, UPK3A, UPP1, UPRT, UQCC1, UQCC4, URGCP, USE1, USH1G, USP11, USP12, USP15, USP17L2, USP17L7, USP21, USP3, USP30, USP31, USP36, USP39, USP43, USP49, USP53, USP54, UTP14A, UTP15, UTP3, UTP4, UTP6, UTS2B, UTY, UVRAG, UVSSA, VAMP2, VAMP4, VASN, VASP (PMID 31054353)
- VAV1, VCAM1, VCL, VCPKMT, VDAC2, VDR, VEGFA, VEGFC, VEZF1, VGF, VGLL2, VGLL4, VNN1, VPS18, VPS37A, VPS37B, VPS37C, VPS4A, VPS72, VRK2, VSIG1, VSX1, VWCE, VWF, VXN, WAC, WAPL, WARS2, WASF2, WASHC1, WBP11, WBP2, WBP4, METTL27, WDFY4, WDPCP, WDR13, WDR24, WDR25, WDR26, WDR43, WDR45, WDR45B, WDR48, WDR62, WDR73, WDR74, WDR90, WDR91, WEE1, WHAMM, WHRN, WNK4, WNT10A, WNT9A, WRAP53, WSB1, WTAP, WWC1, WWC2, XAB2, XAGE1B, XCL1, XDH, XIRP1, XKR3, XKR6, XPA, XPC, XPO6, XRCC1, XRN1, YAF2, YARS1, YARS2, YIF1A, YJEFN3, YJU2, YJU2B, YPEL4, YPEL5, YRDC, YY1AP1, ZACN, ZAN, ZBTB1, ZBTB10, ZBTB17, ZBTB2, ZBTB20, ZBTB21, ZBTB25, ZBTB4, ZBTB40, ZBTB43, ZBTB46, ZBTB48, ZBTB49, ZBTB5, ZBTB7B, ZC2HC1C, ZC3H10, ZC3H12A, ZC3H12C, ZC3H12D, ZC3H18, ZC3H3, ZC3H7A, ZC3H7B, ZC3HC1, ZCCHC12, ZCCHC4, TUT7, ZCCHC7, ZCCHC8, ZDHHC11B, ZDHHC14, ZDHHC17, ZEB1, ZEB2, ZFAND1, ZFAND2A, ZFAND2B, ZFAND3, ZFAT, ZFHX2, ZFP3, ZFP36, ZFP36L1, ZFP37, ZFP42, ZFP90, ZFP91, ZFR, ZFY, ZFYVE1, ZFYVE27, ZGLP1, ZGPAT, ZHX1, ZHX2, ZIC2, ZKSCAN5, ZMIZ2, ZMYM5, ZNF10, ZNF101, ZNF121, ZBTB35, ZNF132 (PMID 31054353)
- ZNF133, ZNF134, ZNF136, ZNF14, ZNF140, ZNF143, ZNF155, ZNF16, ZNF165, ZNF17, ZNF184, ZNF189, ZNF19, ZNF200, ZNF207, ZNF211, ZNF212, ZNF213, ZNF217, ZNF222, ZNF223, ZNF226, ZNF227, ZNF235, ZNF24, ZNF256, ZNF26, ZNF264, ZNF267, ZNF274, ZNF276, ZNF282, ZNF292, ZNF296, ZNF3, ZNF304, ZNF316, ZNF317, ZNF319, ZNF324, ZNF329, NOAZFP, ZNF331, ZNF335, ZNF34, ZNF346, ZNF350, ZNF383, ZNF394, ZNF398, ZNF408, ZNF410, ZNF414, ZNF416, ZNF419, ZNF425, ZNF426, ZNF432, ZNF436, ZNF438, ZNF44, ZNF441, ZNF444, ZNF45, ZNF451, ZNF460, ZNF461, ZNF462, ZNF469, ZNF473, ZNF474, ZNF484, ZNF506, ZNF513, ZNF529, ZNF530, ZNF543, ZNF544, ZNF547, ZNF548, ZNF550, ZNF554, ZNF555, ZNF556, ZNF557, ZNF57, ZNF574, ZNF576, ZNF579, ZNF582, ZNF583, ZNF585A, ZNF586, ZNF592, ZNF593, ZNF597, ZNF608, ZNF609, ZNF615, ZNF620, ZNF621, ZNF622, ZNF627, ZNF628, ZNF630, ZNF641, ZNF644, ZNF646, ZNF653, ZNF654, ZNF655, ZNF668, ZNF669, ZNF670, ZNF671, ZNF672, ZNF674, ZNF687, ZNF689, ZNF697, ZNF7, ZNF707, ZNF711, ZNF747, ZNF75A, ZNF76, ZNF764, ZNF77, ZNF772, ZNF773, ZNF774, ZNF775, ZNF776, ZNF777, ZNF778, ZNF783, ZNF784, ZNF787, ZNF79, ZNF8, ZNF80, ZNF821, ZNF827, ZNF829, ZNF841, ZNFX1, ZNG1B, ZNG1C, ZNG1E, ZNG1F (PMID 31054353)
- ZNHIT2, ZNRD2, ZP4, ZPR1, ZRSR2, ZSCAN12, ZSCAN20, ZSCAN21, ZSCAN23, ZSCAN26, ZSCAN31, ZSCAN9, ZSWIM3, ZSWIM4, ZSWIM5, ZSWIM6, ZSWIM8, ZUP1, ZXDA, ZXDC, ZYX (PMID 31054353)
- FASLG (PMID 23788630)

The compound results in decreased expression of mRNA:
- A4GALT, AARS1, ABCA2, ABCA3, ABCB10, ABCB4, ABCB5, ABCB6, ABCC1, ABCC4, ABCC5, ABCC8, ABCD1, ABCD3, ABCG2, ABHD1, ABHD10, ABHD14B, ABHD15, ABHD17C, ABHD6, ABLIM2, ABRACL, ABTB3, ACACA, ACACB, ACADL, ACADSB, ACAT1, ACBD7, ACKR3, ACLY, ACOT11, ACOT4, ACOX2, ACP3, ACSF2, ACSL5, ACSM3, ACSS1, ACSS3, ACTB, ACVRL1, ACY3, ADA, ADAM10, ADAM12, ADAM15, ADAM19, ADAM22, ADAM23, ADAM28, ADAMTS10, ADAMTS12, ADAMTS7, ADAMTS8, ADAMTSL4, ADAP2, ADAT1, ADAT2, ADCK2, COQ8A, ADCK5, ADCY1, ADCY3, ADCY5, ADCY7, ADCY9, ADD2, ADD3, ADGRA2, ADGRE1, ADGRG2, ADGRL1, ADGRL2, ADH1C, ADH4, ADH5, ADH6, ADM5, ADORA1, ADORA2B, ADPGK, ADRA1D, ADRA2A, ADSS1, AFAP1, AFAP1L1, AFAP1L2, AFMID, AGAP1, AGAP3, AGBL2, AGBL3, AGFG2, AGL, AGMAT, AGO1, AGPAT2, AGPAT3, AGPAT5, AGR2, AGT, AGTR1, AHNAK, AHNAK2, AHSA1, AHSG, AIDA, AIF1L, AIFM3, AK3, AK4, AK5, AK7, AKAP1, AKAP11, AKAP5, AKAP7, AKR1B10, AKR7A3, AKT1, AKTIP, ALAD, ALDH16A1, ALDH18A1, ALDH1A1, ALDH1B1, ALDH1L2, ALDH3A2, ALDH3B1, ALDH5A1, ALDH6A1, ALDH7A1, ALG1, ALG10, ALG10B, ALG3, ALG6, ALG8, ALKBH4, ALKBH5, ALMS1, ALPK1, ALPK3, ALX4, AMACR, AMD1, AMER1, AMIGO1 (PMID 31054353)

Compound: abrine (MeSH C496492)
